# FLVCR2 (Feline leukemia virus subgroup C receptor-related protein 2, FLVCR2, UniProt Q9UPI3)

Organism: Homo sapiens

## Function
Transporter specific for a calcium-chelator complex, important for growth and calcium metabolism

## Transport
Heme: Mitochondrial Inner Membrane => Cytoplasm; transporter in Mitochondrial Inner Membrane
Heme: Mitochondrion => Cytoplasm; transporter in Mitochondrion